Complex: Cyclin Y-Cdk14 complex
Organism: Mus musculus
Complex Portal accession: CPX-367
Also called: Cyclin Y-PFTAIRE-1 complex; Cyclin Y-PFTK1 complex

Cyclin-dependent protein kinase complex which acts as a cell-cycle regulator of Wnt signaling pathway during G2/M phase. Cdk14 can be recruited to the plasma membrane via the N-terminal myristoylation site of cyclin Y where it can then phosphorylate Lrp6 (O88572) at Ser-1490, a transmembrane receptor that initiates Wnt/Beta-catenin signaling, leading to the activation of the Wnt signaling pathway.

Properties: CDKs have a two-lobed structure. The amino-terminal lobe contains beta-sheets, the carboxy-terminal lobe is rich in alpha-helices, and the active site is sandwiched in-between. In the cyclin-free, monomeric form the CDK catalytic cleft is closed by a region known as the T-loop, preventing enzymatic activity. Cyclin binding leads to a conformational change, enabling activation of catalytic activity. Unlike conventional cyclins, cyclin Y contains only a single cyclin fold.

Gene Ontology: cyclin-dependent protein serine/threonine kinase activity (GO:0004693); plasma membrane (GO:0005886); regulation of canonical Wnt signaling pathway (GO:0060828); cyclin-dependent protein kinase holoenzyme complex (GO:0000307)

Components:
Cdk14 (Cyclin-dependent kinase 14, UniProt O35495)
Ccny (Cyclin-Y, UniProt Q8BGU5)

EC: 2.7.11.22
Evidence: physical interaction evidence used in manual assertion (ECO:0000353); intact:EBI-7052930